methanol + H2O2 = formaldehyde + 2 H2O
Rhea reaction RHEA:30691

Left side:
- methanol: CHEBI:17790; formula CH4O, charge 0; SMILES CO
- H2O2 [hydrogen peroxide]: CHEBI:16240; formula H2O2, charge 0; SMILES OO
Right side:
- formaldehyde: CHEBI:16842; formula CH2O, charge 0; SMILES C=O
- 2 x H2O [water]: CHEBI:15377; formula H2O, charge 0; SMILES O
Reaction SMILES (left to right): CO.[H]OO[H]>>[H]C([H])=O.[H]O[H].[H]O[H]
Status: approved, chemically balanced.
Cross-references: KEGG R00602
Specific form of: AH2 + H2O2 = A + 2 H2O (RHEA:30275)
